Caption: Depiction of potential AhR-dependent Akt activating pathways. In this study, we show that the presence of AhR reduced basal Akt phosphorylation. PI3K/Akt signaling pathway is activated by many types of cellular stimuli. Besides the canonical growth factor-mediated RTK/PI3K/Akt pathway, interactions between integrin and ECM can also transduce signals into the cell by activating the FAK/PI3K/Akt pathway; AhR may affect Akt phosphorylation through the regulation of these pathways. The red shaded area corresponds to the pathways not likely to be involved in AhR-dependent downregulation of Akt phosphorylation. The green shaded area represents the potential pathway by which AhR could modulate Akt phosphorylation. ECM extracellular matrix, GF growth factors, ITGA integrin subunit alpha, ITGB integrin subunit beta, FAK focal adhesion kinase, RTK receptor tyrosine kinase, PI3K phosphoinositide 3-kinase, AhR aryl hydrocarbon receptor, PIP3 phosphatidylinositol 3,4,5-triphosphate, Akt AKT serine/threonine kinase, Pten phosphatase and tensin homolog, ROS reactive oxygen species.
Paper: Endogenous regulation of the Akt pathway by the aryl hydrocarbon receptor (AhR) in lung fibroblasts. Fangyi Shi, et al. Sci Rep. 2021;11:23189. PMC8632926, F10
Pathway figure: Endogenous regulation of the Akt pathway by the aryl hydrocarbon receptor (AhR) in lung fibroblasts
